A KEGG ortholog group

[Pathways]
- Biosynthesis of siderophore group nonribosomal peptides (map01053)

[Functional classification]
- KEGG Orthology (KO) > Brite Hierarchies > Protein families: metabolism > Polyketide biosynthesis proteins
- Polyketide biosynthesis proteins > Nonribosomal peptide synthetase (NRPS) > Iterative NRPS > Enterobactin synthetase

This ortholog is proofreading thioesterase EntH.
KEGG ortholog K24147
Symbol: entH

[Genes in model organisms]
- Escherichia coli K-12 MG1655: entH

[Cross-references]
- COG: COG2050

[References]
- Leduc D et al. The hotdog thioesterase EntH (YbdB) plays a role in vivo in optimal enterobactin biosynthesis by interacting with the ArCP domain of EntB. J Bacteriol 189:7112-26 (2007) PMID:17675380
- Kuznetsova E et al. Enzyme genomics: Application of general enzymatic screens to discover new enzymes. FEMS Microbiol Rev 29:263-79 (2005) PMID:15808744
